constitutive coactivator of PPAR-gamma-like protein
KEGG ortholog K28456
Symbol: FAM120

## Functional classification
- KEGG Orthology (KO) > Not Included in Pathway or Brite > Unclassified: genetic information processing > Transcription

## Genes in model organisms
- Homo sapiens (human): FAM120A, FAM120C, FAM120B
- Mus musculus (house mouse): Fam120c, Fam120a, Fam120b
- Rattus norvegicus (rat): Fam120a, Fam120b, Fam120c
- Danio rerio (zebrafish): fam120b, fam120c

## References
- Tanaka M et al. A novel RNA-binding protein, Ossa/C9orf10, regulates activity of Src kinases to protect cells from oxidative stress-induced apoptosis. Mol Cell Biol 29:402-13 (2009) doi:10.1128/MCB.01035-08
- Holden S and Raymond FL. The human gene CXorf17 encodes a member of a novel family of putative transmembrane proteins: cDNA cloning and characterization of CXorf17 and its  mouse ortholog orf34. Gene 318:149-61 (2003) doi:10.1016/s0378-1119(03)00770-4
